A drug

## Properties
* Formula: C9H11Cl3NO3PS
* Exact mass: 348.9263
* Mol weight: 350.58

## Efficacy
* Insecticide, Acetylcholinesterase inhibitor

## Targets
* acetylcholinesterase (AChE)

## Pathways of the targets
* Cholinergic synapse (ko04725)

Name of this drug: Chlorpyrifos (BAN)
KEGG drug D07688
Also called: Zodiac (TN)

## Classification
* Classification of Japanese OTC drugs > Agents for sanitation > 82 Pesticides

## Comment
* Same as: C14322

## Cross-references
* CAS: 2921-88-2
* PubChem: 51091989
* ChEBI: 34631
* LigandBox: D07688
* J-GLOBAL: J3.041D
